MNXR204999: reaction in the MetaNetX namespace

Reaction: NADH (MNXM10) + 3alpha,7alpha,12alpha-trihydroxy-24-oxo-5beta-cholestan-26-oyl-CoA (MNXM1104105) + H(+) (MNXM1) = 24(R),25(R)-varanoyl-CoA (MNXM1560367) + NAD(+) (MNXM8)
Mass and charge balanced.
Compounds:
- NADH (MNXM10; chebi:57945), C21H27N7O14P2, charge -2, SMILES NC(=O)C1=CN([C@@H]2O[C@H](COP(=O)([O-])OP(=O)([O-])OC[C@H]3O[C@@H](N4C=NC5=C4N=CN=C5N)[C@H](O)[C@@H]3O)[C@@H](O)[C@H]2O)C=CC1
- 3alpha,7alpha,12alpha-trihydroxy-24-oxo-5beta-cholestan-26-oyl-CoA (MNXM1104105; chebi:58507), C48H74N7O21P3S, charge -4, SMILES CC(C(=O)CC[C@@H](C)[C@H]1CC[C@H]2[C@@H]3[C@H](O)C[C@@H]4C[C@H](O)CC[C@]4(C)[C@H]3C[C@H](O)[C@]12C)C(=O)SCCNC(=O)CCNC(=O)[C@H](O)C(C)(C)COP(=O)([O-])OP(=O)([O-])OC[C@H]1O[C@@H](N2C=NC3=C2N=CN=C3N)[C@H](O)[C@@H]1OP(=O)([O-])[O-]
- H(+) (MNXM1; mnx:PROTON), H, charge 1, SMILES [H+]
- 24(R),25(R)-varanoyl-CoA (MNXM1560367; vmhM:CE5168), C48H76N7O21P3S, charge -4, SMILES CC(CCC(O)C(C)C(=O)SCCN=C([O-])CCN=C([O-])C(O)C(C)(C)COP(=O)(O)OP(=O)(O)OCC1OC(N2C=NC3=C(N)N=CN=C32)C(O)C1OP(=O)([O-])[O-])C1CCC2C3C(O)CC4CC(O)CCC4(C)C3CC(O)C12C
- NAD(+) (MNXM8; chebi:57540), C21H26N7O14P2, charge -1, SMILES NC(=O)C1=CC=C[N+]([C@@H]2O[C@H](COP(=O)([O-])OP(=O)([O-])OC[C@H]3O[C@@H](N4C=NC5=C4N=CN=C5N)[C@H](O)[C@@H]3O)[C@@H](O)[C@H]2O)=C1

The same reaction in each source database:
- VMH HC01459OR: Nicotinamide adenine dinucleotide + 3alpha,7alpha,12alpha,24-Tetrahydroxy-5beta-cholestanoyl-CoA => h + Nicotinamide adenine dinucleotide - reduced + 3alpha,7alpha,12alpha-trihydroxy-24-oxo-5beta-cholestan-26-oyl-CoA(4-)
- VMH HMR_1651: Nicotinamide adenine dinucleotide + 3alpha,7alpha,12alpha,24-Tetrahydroxy-5beta-cholestanoyl-CoA => h + Nicotinamide adenine dinucleotide - reduced + 3alpha,7alpha,12alpha-trihydroxy-24-oxo-5beta-cholestan-26-oyl-CoA(4-)
- VMH RE3250C: Nicotinamide adenine dinucleotide + 24(R),25(R)-varanoyl-CoA => h + Nicotinamide adenine dinucleotide - reduced + 24-oxo-25(R)-trihydroxycoprostanoyl-CoA
- VMH RE3250M: Nicotinamide adenine dinucleotide + 24(R),25(R)-varanoyl-CoA => h + Nicotinamide adenine dinucleotide - reduced + 24-oxo-25(R)-trihydroxycoprostanoyl-CoA
- VMH RE3250X: Nicotinamide adenine dinucleotide + 24(R),25(R)-varanoyl-CoA => h + Nicotinamide adenine dinucleotide - reduced + 24-oxo-25(R)-trihydroxycoprostanoyl-CoA
- VMH r0743: Nicotinamide adenine dinucleotide + 3alpha,7alpha,12alpha,24-Tetrahydroxy-5beta-cholestanoyl-CoA => h + Nicotinamide adenine dinucleotide - reduced + 3alpha,7alpha,12alpha-trihydroxy-24-oxo-5beta-cholestan-26-oyl-CoA(4-)
